# Claudin-20 (gene CLDN20, UniProt P56880, HMDBP07604, locus 6q25)

Organism: Homo sapiens
Location: Cell membrane; Multi-pass membrane protein; Cell junction; tight junction
General function: Involved in structural molecule activity
Specific function: Plays a major role in tight junction-specific obliteration of the intercellular space, through calcium- independent cell-adhesion activity
Domains: PMP22_Claudin (PF00822)

## Associated metabolites
Calcium

## Gene Ontology
Component: cell part; membrane; membrane part; plasma membrane part; cell junction; cell-cell junction; occluding junction; tight junction
Function: structural molecule activity

## References
PMID 14574404, PMID 15489334